MNXR199914: reaction in the MetaNetX namespace

Reaction: diphosphate (MNXM11) + a (3R)-3-isocyanyl-fatty acyl-adenylate (MNXM1562639) = a (3R)-3-isocyanyl-fatty acid (MNXM1562761) + ATP (MNXM3)
Not balanced or not checked.
Compounds:
- diphosphate (MNXM11; chebi:33019), HO7P2, charge -3, SMILES [H]OP(=O)([O-])OP(=O)([O-])[O-]
- a (3R)-3-isocyanyl-fatty acyl-adenylate (MNXM1562639; metacycM:3R-Isocyanyl-Fatty-Acyl-Adenylate), C14H15N6O8P*, charge -1, SMILES [*][C@H](CC(=O)OP(=O)([O-])OC[C@H]1O[C@@H](N2C=NC3=C(N)N=CN=C32)[C@H](O)[C@@H]1O)[N+]#[C-]
- a (3R)-3-isocyanyl-fatty acid (MNXM1562761; metacycM:CPD-24909), C4H3NO2*, charge -1, SMILES [*][C@H](CC(=O)[O-])[N+]#[C-]
- ATP (MNXM3; chebi:30616), C10H12N5O13P3, charge -4, SMILES NC1=NC=NC2=C1N=CN2[C@@H]1O[C@H](COP(=O)([O-])OP(=O)([O-])OP(=O)([O-])[O-])[C@@H](O)[C@H]1O

The same reaction in each source database:
- MetaCyc RXN-23245: a (3R)-3-isocyanyl-fatty acid + ATP + H+ => a (3R)-3-isocyanyl-fatty acyl-adenylate + diphosphate
